# chitosanase
EC 3.2.1.132
Class: Hydrolases > Glycosylases > Glycosidases, i.e. enzymes that hydrolyse O- and S-glycosyl compounds
Systematic name: chitosan N-acetylglucosaminohydrolase

## Reaction
  Endohydrolysis of beta-(1->4)-linkages between D-glucosamine residues in a partly acetylated chitosan

## Reactions in KEGG
  Chitosan + H2O <=> D-Glucosaminide + Chitosan (R02833)
  Chitosan(n+m) + H2O <=> Chitosan(n) + Chitosan(m) (R06175)

## Pathways
  Amino sugar and nucleotide sugar metabolism (map00520)
  Metabolic pathways (map01100)

## Comment
  A whole spectrum of chitosanases are now known (for more details, see {http://rbrzezinski.recherche.usherbrooke.ca/::http://rbrzezinski.recherche.usherbrooke.ca/}). They can hydrolyse various types of links in chitosan. The only constant property is the endohydrolysis of GlcN-GlcN links, which is common to all known chitosanases. One known chitosanase is limited to this link recognition [4], while the majority can also recognize GlcN-GlcNAc links or GlcNAc-GlcN links but not both. They also do not recognize GlcNAc-GlcNAc links in partly acetylated chitosan.

## Orthologs
  chitosanase (csn, K01233)

## History
  EC 3.2.1.132 created 1990, modified 2004

## References
  Fenton DM and Eveleigh DE. Purification and mode of action of a chitosanase from Penicillium islandicum. J Gen Microbiol 126:151-165 (1981)
  Saito J et al. Crystal structure of chitosanase from Bacillus circulans MH-K1 at 1.6-A resolution and its substrate recognition mechanism. J Biol Chem 274:30818-25 (1999) PMID:10521473
  Izume M et al. Action pattern of Bacillus sp. no. 7-M chitosanase on partially N-acetylated chitosan. Biosci Biotechnol Biochem 56:448-53 (1992) PMID:1368330
  Marcotte EM et al. X-ray structure of an anti-fungal chitosanase from streptomyces N174. Nat Struct Biol 3:155-62 (1996) PMID:8564542
